Ligand: R-715
Type: peptide

Targets:
- B1 receptor [Bdkrb1] (antagonist; pKi 7.4; mouse; PMID 9276157)
- B1 receptor [BDKRB1] (antagonist, selective; pA2 8.5; human; PMID 8901831)
- B1 receptor [Bdkrb1] (antagonist; pA2 7.0; mouse; PMID 8834490)
- B1 receptor [BDKRB1] (antagonist, selective; pKi 9.2; human; PMID 9276157)